Candidate Homo sapiens genes, from OCR of the figure and alias matching: MIR29A, WNT1, CTNNB1, HDAC4, MIR29C, SMAD3, DPP4, KEAP1

Caption: The schematic portrays crosstalk between miR29 family and various signal transduction pathways involved in pathogenesis of Diabetic Nephropathy. In mesangial cells, miR29a prevents activation of pro-fibrotic genes via targeting Wnt/β-Catenin signaling pathway and shows defensive role in renal fibrosis while in podocytes, in incidences of hyperglycaemia, downregulation of miR29a occurs which further rises HDAC4 expression ultimately resulting into podocytes’ inflammation followed by their impairment along with promotion of renal fibrosis via activation of TGF-β1 and Fibronectin. In contrast to this, miR29c causes activation of inflammatory cytokines and Rho-Kinase while suppression of TTP (anti-inflammatory protein) conferring to podocytes’ as well as proximal tubular cells’ inflammation. In proximal tubular cells, NF-κ β followed by Sirt1 causes downregulation of miR29 causing deregulation of Keap1/Nrf2 pathway subsequently causing RPTEC injury while renal fibrosis occurs due to three major factors i.e. TGF-β1, Ang II and DPP4 contributing to overexpression of ECM genes and downregulation of miR29a and miR29b. HDAC4, Histone deacetylase 4; TGF-β1, Transforming growth factor-β1; TTP, Tristetraprolin; NF-κβ, Nuclear factor-κβ; Keap1, Kelch-like ECH-associated protein 1; Nrf2, Nuclear factor erythroid 2; RPTEC, Renal proximal tubular epithelial cells; Ang II, Angiotensin II; DPP4, Dipeptidyl peptidase 4; ECM, Extracellular matrix
Paper: A therapeutic approach towards microRNA29 family in vascular diabetic complications: A boon or curse?. Aishwarya P. Dasare, et al. J Diabetes Metab Disord. 2019 Jun;18(1):243-254. PMC6582183, Fig. 2
Pathway figure: Schematic portrays crosstalk between miR29 family and various signal transduction pathways involved in pathogenesis of Diabetic Nephropathy
